ammonia assimilation cycle III (AMMASSIM-PWY)

Organism: Pseudomonas aeruginosa PAO1
Source: PAMDB

Proteins
Glutamate synthase [NADPH] large chain (gltB, PA5036); Glutamate synthase [NADPH] small chain (gltD, PA5035); Glutamine synthetase (glnA, PA5119); Glutamylpolyamine synthetase homologue (pauA7, PA5508); Glutamylpolyamine synthetase (pauA6, PA5522); Glutamylpolyamine synthetase pauA2 (spuB, PA0298); Glutamylpolyamine synthetase pauA1 (spuI, PA0296); Glutamylpolyamine synthetase (pauA4, PA2040)

Metabolites
Hydrogen ion; ADP; ATP; NADPH; NADP+; Ammonium; phosphate; alpha-Ketoglutarate; L-glutamate; L-Glutamine